RHEA:81171: sphingofungin B + acetyl-CoA = sphingofungin C + CoA

Left side:
- sphingofungin B [sphingofungin B zwitterion]: CHEBI:231807; formula C20H39NO6, charge 0; SMILES CCCCCC[C@@H](O)CCCCCC/C=C/[C@H](O)[C@@H](O)[C@H](O)[C@H]([NH3+])C(=O)[O-]
- acetyl-CoA [acetyl-CoA(4−)]: CHEBI:57288; formula C23H34N7O17P3S, charge -4; SMILES CC(=O)SCCNC(=O)CCNC(=O)[C@H](O)C(C)(C)COP(=O)([O-])OP(=O)([O-])OC[C@H]1O[C@@H](n2cnc3c(N)ncnc32)[C@H](O)[C@@H]1OP(=O)([O-])[O-]
Right side:
- sphingofungin C [sphingofungin C zwitterion]: CHEBI:231808; formula C22H41NO7, charge 0; SMILES CCCCCC[C@@H](O)CCCCCC/C=C/[C@H](OC(C)=O)[C@@H](O)[C@H](O)[C@H]([NH3+])C(=O)[O-]
- CoA [coenzyme A(4−)]: CHEBI:57287; formula C21H32N7O16P3S, charge -4; SMILES CC(C)(COP(=O)([O-])OP(=O)([O-])OC[C@H]1O[C@@H](n2cnc3c(N)ncnc32)[C@H](O)[C@@H]1OP(=O)([O-])[O-])[C@@H](O)C(=O)NCCC(=O)NCCS
Reaction SMILES (left to right): CCCCCC[C@@H](O)CCCCCC/C=C/[C@H](O)[C@@H](O)[C@H](O)[C@H]([NH3+])C(=O)[O-].CC(=O)SCCNC(=O)CCNC(=O)[C@H](O)C(C)(C)COP(=O)([O-])OP(=O)([O-])OC[C@H]1O[C@@H](N2C=NC3=C2N=CN=C3N)[C@H](O)[C@@H]1OP(=O)([O-])[O-]>>CCCCCC[C@@H](O)CCCCCC/C=C/[C@H](OC(C)=O)[C@@H](O)[C@H](O)[C@H]([NH3+])C(=O)[O-].CC(C)(COP(=O)([O-])OP(=O)([O-])OC[C@H]1O[C@@H](N2C=NC3=C2N=CN=C3N)[C@H](O)[C@@H]1OP(=O)([O-])[O-])[C@@H](O)C(=O)NCCC(=O)NCCS
Status: approved, chemically balanced.
Cross-references: MetaCyc RXN-24022

Enzymes curated in Swiss-Prot (1 proteins, 1 organisms):
- Aspergillus fumigatus (strain CBS 144.89 / FGSC A1163 / CEA10) (Neosartorya fumigata): sphE, Acetyltransferase sphE (B0XZV3; physiological direction left-to-right; experimental; PMID:35023724)

Literature: PMID:35023724
